Heme O biosynthesis in Buchnera aphidicola subsp. Acyrthosiphon pisum (strain Tuc7)

Class: Porphyrin-containing compound metabolism

Sub-pathway: heme O from protoheme
Step 1 of 1: Protoheme IX farnesyltransferase, gene cyoE (BUAPTUC7_462), UniProt B8D7Z7, EC 2.5.1.141
  heme b + (2E,6E)-farnesyl diphosphate + H2O = Fe(II)-heme o + diphosphate [RHEA:28070]
  Location: Cell membrane; Multi-pass membrane protein
  Evidence for the pathway: by sequence model
